Reaction: 2-hexadec-9-enoyl-sn-glycerol 3-phosphate (MNXM5464) + H2O (WATER) = sn-glycerol 3-phosphate (MNXM66) + hexadecenoate (MNXM900)
Not balanced or not checked.
Compounds:
- 2-hexadec-9-enoyl-sn-glycerol 3-phosphate (MNXM5464; biggM:2hdec9eg3p)
- H2O (WATER; mnx:WATER), H2O, charge 0, SMILES [H]O[H]
- sn-glycerol 3-phosphate (MNXM66; chebi:57597), C3H7O6P, charge -2, SMILES O=P([O-])([O-])OC[C@H](O)CO
- hexadecenoate (MNXM900; seedM:cpd15237)

The same reaction in each source database:
- ModelSEED: H2O + 2-hexadec-9-enoyl-sn-glycerol 3-phosphate = 2 H+ + Glycerol-3-phosphate + hexadecenoate

Names: Lysophospholipase L2 (2-acylglycerophosphotidate, n-C16:1); LPLIPAL2A161; lysophospholipase
EC numbers: 3.1.1.5 (lysophospholipase)
Source identifiers: ModelSEED rxn08821
MetaNetX MNXR135864
